Human intestinal innate myeloid cells
Regulation of Intestinal Homeostasis by Innate Immune Cells. Hisako Kayama, et al. Immune Netw. 2013 Dec;13(6):227-234. PMC3875780, Figure 3

Human intestinal innate myeloid cells. (A) At steady state, CD14+ macrophages play important roles in maintaining immune tolerance by producing IL-10. In contrast, IRF4-expressing CD103+ CD141-SIRPαhigh dendritic cells and CD14+CD163low cells activate pro-inflammatory pathway for host defense through the promotion of Th17 development. (B) In patients with Crohn's disease, IL-23-expressing CD14+ macrophages enhance colitogenic IL-17 and IFN-γ-producing T cell differentiation and the activity of CD14+CD163low cells to drive Th17 differentiation is increased.

Possible Homo sapiens genes, matched automatically to the figure's text: TLR2, TLR5, TLR4, CD14, IRF4
